# NanR (SiaQ) regulon

Organism: Enterobacter sp. 638
Source: RegPrecise 3
Regulator type: Transcription factor
Regulation mode: repressor
Size: 3 genes in 2 operons
Method: comparative genomics reconstruction; positions are relative to the first gene's start codon

Regulated operons:
Operon nanR
  Site: CTGAAAATTATCACCAA at -113 (score 5.3)
  nanR (Ent638_3232): Sialic acid utilization regulator, RpiR family
Operon Ent638_3231-nanE
  Site: TTGGTGATAATTTTCAG at -71 (score 5.3)
  Ent638_3231: PTS system, maltose and glucose-specific IIC component (EC 2.7.1.69) / PTS system, maltose and glucose-specific IIB component (EC 2.7.1.69)
  nanE (Ent638_3230): N-acetylmannosamine-6-phosphate 2-epimerase (EC 5.1.3.9) (ManNAc-6-P epimerase)

Biological process: Sialic acid utilization
Effector: N-acetylmannosamine-6-phosphate
Regulator family: RpiR
Regulator locus tag: Ent638_3232
Regulog: NanR (SiaQ) - Enterobacteriales
